Automatic matches of the figure's words to Homo sapiens gene names (unchecked): MIR520A, ROS1, EGFR, GRB2, FAS, MTOR, CTLA4, CD80, PTEN, STAT3, MIR197, CKS1B, ZEB2, ZEB1, LDHA, HDGF, MIR372, MDM2, MIR1182

Caption: A diagram of microRNAs and their involved pathways to cancer hallmarks. A. Epidermal growth factor (EGF) and its receptors, EGFR, conduct proliferative signaling for lung cancer cells through downstream RAS/ERK and PI3K/Akt/mTOR pathways. EML4-ALK and ROS1 also initiate cancer cell proliferation through similar pathways. The involved miRNAs are illustrated. B. Deregulations of tumor suppressors, RB and p53, lead the cancer cells evade from growth inhibition. C. The telomerase reverse transcriptase in humans (hTERT) links to the immortality of cancer cells. miR-299, miR-491, miR-512 and miR-1182 are reported to target hTERT. However, these involvements are studied in various cancer cells other than lung cancer. Additionally, miR-29 family can target DNA methyltransferases (DNMT) and control the telomere lengths. D. Snail, Slug, and Wnt are key players involved in epithelial to mesenchymal transition (EMT) with implication of tumor metastasis and invasion. The associated miRNAs are shown in the diagram. E. Vascular endothelial growth factors (VEGF) stand for key participants in promoting tumor angiogenesis. miR-126, miR128 and miR-200 may target VEGF. F. Cancer cells develop aerobic glycolysis as the reprogrammed metabolic pathway. For example, downregulation of miR-144 is found in lung cancer cells with upregulated glucose transporter (GLUT1) expression and increased glucose uptake. G. The interaction of programmed death-ligand 1 (PD-L1) and its receptor (PD-1) leads the cancer cells evading from immune destruction. miR-34, miR-138, miR-200 and miR-513 target PD-L1 and suppress its expression. H. Fas receptors (intrinsic pathway) and BH3-only proteins (extrinsic pathway) are key participants in the resistance to cell apoptosis. miR-301b targeting BH3-only proteins, and miR-16 targeting Bcl are reported to be involved in cell apoptosis. Note: This diagram is simplified where major, but not all, pathways are illustrated. Meanwhile, cross-talk and interactions between different pathways, not shown in this diagram, might exist. For example, the EGFR signaling pathway might not only promote cell proliferation but also enhance invasion, metastasis, angiogenesis, and resistance to apoptosis.
Paper: The Roles of MicroRNA in Lung Cancer. Kuan-Li Wu, et al. Int J Mol Sci. 2019 Apr;20(7):1611. PMC6480472, F1
Pathway figure: Diagram of microRNAs and their involved pathways to cancer hallmarks
